Relations of Homo sapiens UGT1A in Comparative Toxicogenomics Database, through Pathway Commons
This database curates links between chemicals and genes. Its gene-to-gene pairs are inferred by rule, often only because both genes are linked to the same chemical, so the cited papers may not show a direct effect.

UGT1A catalyses a step that follows the step catalysed by CYP1A1 [PMID 15944213, 16167840, 17279779]; CYP1A2 [PMID 15944213, 16167840, 17279779, 17909072, 20192249]; CYP1B1 [PMID 15944213, 17279779]; CYP2C19 [PMID 15944213, 17279779].
UGT1A controls consumption of N-hydroxy-PhIP [PMID 15944213].
UGT1A is affected by Calphostin C [PMID 21317540]; beta-naphthoflavone [PMID 14722322]; carbamazepine [PMID 17112801]; curcumin [PMID 21317540]; silibinin [PMID 15921999].